EC 3.1.3.34: deoxynucleotide 3'-phosphatase (BRENDA)
Reaction: a 2'-deoxyribonucleoside 3'-phosphate + H2O = a 2'-deoxyribonucleoside + phosphate
Class: Hydrolases > Acting on ester bonds > Phosphoric-monoester hydrolases
Synonyms: 3'-deoxynucleotidase, nucleotidase, 3'-deoxyribo, cdN, mdN
KEGG pathways: Pyrimidine metabolism

Becker, A.; Hurwitz, J. The enzymatic cleavage of phosphate termini from polynucleotides (1967), J. Biol. Chem., 242, 936-950.
Organisms: Escherichia coli
Protein: induced by bacteriophages /T4am82
Natural substrates and products: deoxynucleoside 3'-phosphate + H2O -> deoxynucleoside + phosphate
Substrates and products: pTp + H2O -> pT + phosphate
Metals and ions: Co2+ (can replace Mg2+); Mg2+ (required for maximal activity); effect of divalent cations alone or in combination
Inhibitors (-): p-hydroxymercuribenzoate
Specific activity: 380 µmol/min/mg
pH optimum: 5.6-6 (sodium succinate buffer); 5.8-6.2 (Tris-maleate buffer); 6-6.4 (sodium cacodylate buffer)
Storage: -15°C, 6 months, glycerol, less than 10% loss of activity
Purification: infected with T4am82

Richardson, C.C. Enzymes in DNA metabolism (1969), Annu. Rev. Biochem., 38, 795-840.
Organisms: Escherichia coli
Natural substrates and products: deoxynucleoside 3'-phosphate + H2O -> deoxynucleoside + phosphate

Magnusson, G. Deoxyribonucleotide phosphatase from rat liver and cultured mouse fibroblasts (1971), Eur. J. Biochem., 20, 225-230.
Organisms: Mus musculus, Rattus norvegicus
Natural substrates and products: deoxynucleoside 3'-phosphate + H2O -> deoxynucleoside + phosphate [Mus musculus, Rattus norvegicus]
Substrates and products: 3'-dAMP + H2O -> 3'-deoxyadenosine + phosphate [Rattus norvegicus]; 3'-dGMP + H2O -> deoxyguanosine + phosphate [Rattus norvegicus]; dTMP + H2O -> thymidine + phosphate [Mus musculus, Rattus norvegicus]; thymidine 3'-monophosphate + H2O -> thymidine + phosphate [Rattus norvegicus]
Metals and ions: Mg2+ (required for maximal activity) [Mus musculus]
Inhibitors (-): dGMP (competitive to dTMP dephosphorylation) [Rattus norvegicus]
KM: 5.7 mM for deoxythymidine 5'-phosphate [Rattus norvegicus]
Localisation: cytoplasm [Rattus norvegicus]
Source tissue: fibroblast [Mus musculus]; liver [Rattus norvegicus]
pH optimum: 6 [Rattus norvegicus]
pH range: 4.5-8 [Rattus norvegicus]
Temperature optimum: 37 °C (assay at) [Mus musculus, Rattus norvegicus]
Storage: 4°C, pH 8.0, 2 mM dithiothreitol, at least 1 week without loss of activity [Rattus norvegicus]; liquid N2, as precipitate in 80% ammonium sulfate, 2 mM dithiothreitol, no inactivation after 1 year [Rattus norvegicus]

Wallden, K.; Rinaldo-Matthis, A.; Ruzzenente, B.; Rampazzo, C.; Bianchi, V.; Nordlund, P. Crystal structures of human and murine deoxyribonucleotidases: Insights into recognition of substrates and nucleotide analogues (2007), Biochemistry, 46, 13809-13818.
Organisms: Homo sapiens, Mus musculus
Protein: Nt5c (Q9JM14) [Mus musculus]
Substrates and products: (E)-5-(2-bromovinyl)-2'-deoxyuridine 5'-phosphate + H2O -> (E)-5-(2-bromovinyl)-2'-deoxyuridine + phosphate [Homo sapiens]; 2'-deoxyuridine 5'-phosphate + H2O -> 2'-deoxyuridine + phosphate [Homo sapiens]; 3'-azido-2',3'-dideoxythymidine 5'-phosphate + H2O -> 3'-azido-2',3'-dideoxythymidine + phosphate [Homo sapiens]; 3'-dGMP + H2O -> 2'-deoxyguanosine + phosphate [Mus musculus]; 3'-dUMP + H2O -> 2'-deoxyguanosine + phosphate [Mus musculus]; cdN has higher activity for purine nucleotides than does mdN, active site residues Leu45 and Tyr65 in cdN form a more favorable binding surface for purine nucleotides than the corresponding Trp75 and Trp76 in mdN [Homo sapiens]
Metals and ions: Mg2+ [Homo sapiens]
Localisation: cytosol [Homo sapiens, Mus musculus]; mitochondrion [Homo sapiens]
Variants: D12N (inactive) [Mus musculus]; D41N (mutant of mdN, inactive) [Homo sapiens]
Crystal structure: by hanging drop vapor diffusion method, cdN in complex with 2'deoxyuridine 5'-phosphate to 1.2 A resolution, space group P1, mutant of mdN in complex with the nucleotide analogues 3'-azido-2',3'-dideoxythymidine 5'-phosphate to 1.8 A resolution, space group P43212, and in complex with (E)-5-(2-bromovinyl)-2'deoxyuridine 5'-phosphate to 1.95 A resolution, space group P432132 [Homo sapiens]; by hanging drop vapor diffusion method, D12N mutant in complex with 3'-dUMP to 1.9 A resolution, space group P62, and in complex with 3'-dGMP to 2.0 A resolution, space group P62 [Mus musculus]
Cloning: D12N mutant expressed in the Escherichia coli Rosetta strain [Mus musculus]
Application: drug development (introduction of substituents in the 3'-position may result in nucleoside analogues with increased resistance to dephosphorylation, design of drugs that are less prone to inactivation by the deoxyribonucleotidases) [Homo sapiens, Mus musculus]
Names used: cdN [Homo sapiens, Mus musculus]; mdN [Homo sapiens]